Organism: Saccharomyces cerevisiae S288C

Components:
RAD6 (Ubiquitin-conjugating enzyme E2 2, UniProt P06104)
UBR1 (E3 ubiquitin-protein ligase UBR1, UniProt P19812)

EC: 2.3.2.27, 2.3.2.23
Evidence: physical interaction evidence used in manual assertion (ECO:0000353); intact:EBI-15752530
References: PMID 19164530

Complex: UBR1-RAD6 ubiquitin ligase complex
Complex Portal accession: CPX-2918
Also called: UBR1-RAD6/UBC2 complex; UBR1-UBC2 ubiquitin ligase complex; UBR1-RAD6/UBC2 ubiquitin ligase complex; UBR1-RAD6 complex; UBR1-UBC2 complex

Ubiquitin ligase complex. Polyubiquitinates proteins containing unacetylated N-terminal residues causing their subsequent degradation by the proteasome as part of the Ac/N-End Rule pathway. Recognizes unacetylated N-terminal methionine if it is followed by a hydrophobic residue. Additionally, acts in an N-end rule independent manner as a component of a novel quality control pathway for proteins synthesized on cytosolic ribosomes

Gene Ontology: UBR1-RAD6 ubiquitin ligase complex (GO:1990303); ubiquitin-protein transferase activity (GO:0004842); ubiquitin-dependent protein catabolic process via the N-end rule pathway (GO:0071596)